Pathway figure: STRING network analysis reveals a database of known and predicted protein interactions
Paper: Identification of potential mutations and genomic alterations in the epithelial and spindle cell components of biphasic synovial sarcomas using a human exome SNP chip. Yan Qi, et al. BMC Med Genomics. 2015;8:69. PMC4621929, F3
Text mining of the figure suggests these Homo sapiens genes: RND3, ROCK1, MEGF11, MCM6, DNER, DIAPH3, RND2, MEGF8, UHRF1, TACC3, DIAPH1, KHDRBS2, ABCB8, FICD, EID2, ARHGAP22, ELK3, MAF, LEF1, TRIP4, SLA2, CELSR2, GTF3C1, SMAD2, EP300, MEGF6, A2M, CALCOCO1, BANP, TP53, LCP2, AKT1, DYRK2, SRC, GNB2, USP29, EGF, PIK3CG, CEBPZ, CBLB, ABCB1, FARP2, DOCK1, EGFR, JAK1, MEGF9, EPS8, NUP62, ABCC2, PLCB4, USP45, MYO9B

Caption: STRING network analysis reveals a database of known and predicted protein interactions. The interactions include direct (physical) and indirect (functional) associations. The network has been simplified for clear illustration of genes of interest. Stronger associations are represented by thicker lines. The significant genes were mainly TP53, AKT1, SRC, EGF, EGFR, PIK3CG, EP300 and FYN, and enriched functional categories included focal adhesion, cytokine–cytokine receptor interactions, the ERBB signaling pathway, the cell cycle, adherens junctions and the JAK–STAT signaling pathway
